# STAT6
Type: protein
Organism: Homo sapiens
Identifier: P42226
Protein name: Signal transducer and activator of transcription 6

Targets:
- STAT6 up-regulates ALOX15 (indirect). PMID 12517954
- STAT6 up-regulates ARG1 (indirect). PMID 25386178
- STAT6 up-regulates GATA3. PMID 12947222
- STAT6 up-regulates M2_polarization (phenotype) (indirect). PMID 22025054
- STAT6 down-regulates the activity of PPARG (indirect). PMID 24948596
- STAT6 down-regulates the activity of NfKb-p65/p50 (complex) by binding. PMID 10982806
- STAT6 down-regulates the activity of STAT1 by binding. PMID 10982806
- STAT6 increases the expression of CHI3L1 by transcriptional regulation (indirect). PMID 20508200
- STAT6 increases the expression of HSD3B2 by transcriptional regulation (indirect). PMID 15632317
- STAT6 increases the expression of KDM6B by transcriptional regulation (indirect). PMID 19567879
- STAT6 increases the expression of KLF4 by transcriptional regulation. PMID 22378047, PMID 25934862
- STAT6 increases the expression of MRC1 by transcriptional regulation (indirect). PMID 20508200
- STAT6 increases the expression of PPARA by transcriptional regulation (indirect). PMID 20508200
- STAT6 increases the expression of PPARG by transcriptional regulation (indirect). PMID 20508200
- STAT6 increases the expression of PPARGC1A by transcriptional regulation (indirect). PMID 20508200
- STAT6 increases the expression of RETN by transcriptional regulation (indirect). PMID 20508200
- STAT6 increases the expression of SLC26A4 by transcriptional regulation (indirect). PMID 24429829
- STAT6 increases the expression of SOCS1 by transcriptional regulation. PMID 17093501